CTLA4
Organism: Homo sapiens
Protein name: Cytotoxic T-lymphocyte protein 4

Receptors in cell-cell communication lists:
CD80 (T-lymphocyte activation antigen CD80): listed by CellPhoneDB (via LIANA), ConnectomeDB2025, OmniPath ligrecextra; most lists have ligand and receptor the other way round; PMID 17953528, 21982860, 20587542, 7545666, 11279502, 21422170, 11279501, 15610849, 17145710
CD86 (T-lymphocyte activation antigen CD86): listed by CellPhoneDB (via LIANA), ConnectomeDB2025, OmniPath ligrecextra; most lists have ligand and receptor the other way round; PMID 35999394, 25241761, 11279501, 21982860, 9856951, 7694153, 12582153, 7513726, 11021528, 12606712, 12071705, 11162656, 17145710
FAM200A: listed by Cellinker (via LIANA)
PCDHGB4 (Protocadherin gamma-B4): listed by Cellinker (via LIANA)
SIGLEC10 (Sialic acid-binding Ig-like lectin 10): listed by Cellinker (via LIANA)
WBP1 (WW domain-binding protein 1): listed by Cellinker (via LIANA)